DNA repair complex NEIL1-PNK-Pol(beta)-LigIII(alpha)-XRCC1

Organism: Homo sapiens

Subunits
DNA ligase 3 (LIG3, UniProt P49916), EC 6.5.1.1. Interacts with DNA-repair protein XRCC1 and can correct defective DNA strand-break repair and sister chromatid exchange following treatment with ionizing radiation and alkylating agents.
Endonuclease 8-like 1 (NEIL1, UniProt Q96FI4), EC 3.2.2.-; 4.2.99.18. Involved in base excision repair of DNA damaged by oxidation or by mutagenic agents. Acts as DNA glycosylase that recognizes and removes damaged bases. Has a preference for oxidized pyrimidines, such as thymine glycol, formamidopyrimidine (Fapy) and 5-hydroxyuracil. Has marginal activity towards 8-oxoguanine. Has AP (apurinic/apyrimidinic) lyase activity and introduces nicks in the DNA strand. Cleaves the DNA backbone by beta-delta elimination to generate a single-strand break at the site of the removed base with both 3'- and 5'-phosphates. Has DNA glycosylase/lyase activity towards mismatched uracil and thymine, in particular in U:C and T:C mismatches. Specifically binds 5-hydroxymethylcytosine (5hmC), suggesting that it acts as a specific reader of 5hmC.
Pyridoxal kinase (PDXK, UniProt O00764), EC 2.7.1.35. Required for synthesis of pyridoxal-5-phosphate from vitamin B6.
DNA polymerase beta (POLB, UniProt P06746), EC 2.7.7.7; 4.2.99.-. Repair polymerase that plays a key role in base-excision repair. Has 5'-deoxyribose-5-phosphate lyase (dRP lyase) activity that removes the 5' sugar phosphate and also acts as a DNA polymerase that adds one nucleotide to the 3' end of the arising single-nucleotide gap. Conducts 'gap-filling' DNA synthesis in a stepwise distributive fashion rather than in a processive fashion as for other DNA polymerases.
DNA repair protein XRCC1 (XRCC1, UniProt P18887). Corrects defective DNA strand-break repair and sister chromatid exchange following treatment with ionizing radiation and alkylating agents.